Nicotinamide/nicotinic acid mononucleotide adenylyltransferase

Organism: Saccharomyces cerevisiae S288C

Reactions catalysed
Nicotinic acid mononucleotide + Hydrogen Ion + Adenosine triphosphate => Nicotinic acid adenine dinucleotide + Pyrophosphate
Nicotinamide ribotide + Adenosine triphosphate + Hydrogen Ion => Pyrophosphate + NAD

Subunits
Nicotinamide/nicotinic acid mononucleotide adenylyltransferase 1 (NMA1, UniProt Q06178), EC 2.7.7.1; 2.7.7.18. Catalyzes the formation of NAD(+) from nicotinamide mononucleotide (NMN) and ATP. Can also use the deamidated form; nicotinic acid mononucleotide (NaMN) as substrate to form deamido-NAD(+) (NaAD). Key enzyme in both de novo and salvage pathways for NAD(+) biosynthesis. Predominantly acts in the salvage pathways via NMN.
Nicotinamide/nicotinic acid mononucleotide adenylyltransferase 2 (NMA2, UniProt P53204), EC 2.7.7.1; 2.7.7.18. Catalyzes the formation of NAD(+) from nicotinamide mononucleotide (NMN) and ATP (PubMed:12597897). Can also use the deamidated form; nicotinic acid mononucleotide (NaMN) as substrate to form deamido-NAD(+) (NaAD). Key enzyme in both de novo and salvage pathways for NAD(+) biosynthesis (By similarity). Predominantly acts in the salvage pathways via NMN (PubMed:11884393).